Butanoate metabolism in Azoarcus olearius

Class: Lipid metabolism

Member: D-(-)-3-hydroxybutyrate oligomer hydrolase, gene azo3634, UniProt A1KBP4, EC 3.1.1.22
  (3R)-hydroxybutanoate dimer + H2O = 2 (R)-3-hydroxybutanoate + H(+) [RHEA:10172]
  Location: Secreted
  Evidence for the pathway: by sequence model
